# C1b-C1y:O2b+*+*-*+C1y+C1z:C2b-C1x; C1b-C2x:*-*:C1b+C2c-C1x+C2y; C2b-C1x:*-*:C1b+C2c-C1y+C2y; C2b-C1y:*-C1y:C1b+C2c-C1x+C1z; C2c-C1z:*-C1y:C1a+C1a+C2b-C1a+C1a+C1y
KEGG reaction class RC02165 (atom-type changes at the reaction centre, the different atoms and the matched atoms)

Substrate-product pairs
Geranyl diphosphate / Car-3-ene

Reactions
Geranyl diphosphate <=> Car-3-ene + Diphosphate (R08395)

Pathways
Biosynthesis of secondary metabolites (rn01110)
